Hexa, hexosaminidase A (Rattus norvegicus)
==========================================

Lipid-related gene in the LIPID MAPS Proteome Database (LMP013194). Gene ID 300757. UniProt Q641X3.

Map Location: 8q24
EC Number: 3.2.1.52
Summary: mouse homolog is the alpha subunit of lysosomal beta-hexosaminidase A [RGD, Feb 2006]
Catalytic Activity: Hydrolysis of terminal non-reducing N-acetyl- D-hexosamine residues in N-acetyl-beta-D-hexosaminides.
Function: Responsible for the degradation of GM2 gangliosides, and a variety of other molecules containing terminal N-acetyl hexosamines, in the brain and other tissues
Similarity: Belongs to the glycosyl hydrolase 20 family
Subcellular Location: Lysosome .
KEGG pathways: Amino sugar and nucleotide sugar metabolism; Glycosaminoglycan degradation; Glycosphingolipid biosynthesis - ganglio series; Glycosphingolipid biosynthesis - globo series; Keratan sulfate degradation; Lysosome; Metabolic pathways; Other glycan degradation
Reactome pathways: Chondroitin sulfate/dermatan sulfate metabolism; CS/DS degradation; Disease; Glycogen storage diseases; Glycosaminoglycan metabolism; Glycosphingolipid metabolism; Hyaluronan metabolism; Hyaluronan uptake and degradation; Keratan sulfate degradation; Keratan sulfate/keratin metabolism; Metabolism; Metabolism of carbohydrates; Metabolism of lipids and lipoproteins; MPS I - Hurler syndrome; MPS II - Hunter syndrome; MPS IIIA - Sanfilippo syndrome A; MPS IIIB - Sanfilippo syndrome B; MPS IIIC - Sanfilippo syndrome C; MPS IIID - Sanfilippo syndrome D; MPS IV - Morquio syndrome A; MPS IV - Morquio syndrome B; MPS IX - Natowicz syndrome; MPS VII - Sly syndrome; MPS VI - Maroteaux-Lamy syndrome; Mucopolysaccharidoses; Myoclonic epilepsy of Lafora; Sphingolipid metabolism
GO function: beta-N-acetylhexosaminidase activity (IEA)
GO process: adult walking behavior (IEA); carbohydrate metabolic process (IEA); cell morphogenesis involved in neuron differentiation (IEA); ganglioside catabolic process (IEA); glycosaminoglycan metabolic process (IEA); lipid storage (IEA); lysosome organization (IEA); myelination (IEA); neuromuscular process controlling balance (IEA); neuromuscular process controlling posture (IEA); sensory perception of sound (IEA); sexual reproduction (IEA); skeletal system development (IEA)
GO component: lysosome (IEA); membrane (IEA)
Domains: Beta-hexosaminidase, eukaryotic type, N-terminal; Beta_hexosaminidase_sua/sub; Chitobiase/beta-hexosaminidase domain 2-like; Glycoside hydrolase family 20, catalytic core; Glycoside hydrolase superfamily; Glycoside hydrolase, catalytic domain